Type: protein
Organism: Homo sapiens

Targets:
[this protein] up-regulates the activity of [this protein] by phosphorylation at Ser220. PMID 10207045
[this protein] down-regulates the activity of CFL1 by phosphorylation at Ser3. PMID 11418599, PMID 11294912
[this protein] down-regulates the activity of CFL2 by phosphorylation at Ser3. PMID 11418599

Regulator: TESK1
Identifier: Q15569
Protein name: Dual specificity testis-specific protein kinase 1